The 6TMS Lysyl tRNA synthetase (LysS) Family (TC 9.B.111)

Transporter Classification Database family. Class 9: Incompletely Characterized Transport Systems; subclass 9.B: Putative transport proteins. Superfamily: Major Facilitator (MFS) Superfamily.

Several lysyl tRNA synthetases include a 6 TMS segment that appears to correspond to the second 6 TMS unit in certain MFS permeases of the DHA2 family (2.A.1.3). Two such proteins from Streptomyces coelicolor (O69916 and Q9X8H7) show sequence similarity to the proteobacterial MFS permease, E5Y3Y1 (TC#2.A.1.3.47) from Bilophila wadsworthia, a putative 13 TMS protein. The regions of sequence similarity are TMSs 2-5 in the former protein aligning with TMSs 2-5 in the second half of the latter protein. This hydrophobic second 6 TMS units in the domain in LysS may have derived from the second half of an MFS permease. It is not known if it has transport function. However, two proteins in the MFS (2.A.1.3.37 and 2.A.1.3.44) have the lysyl tRNA synthetase domain C-terminal to the MFS domain. These results need to be confirmed.